Regulated entity: ARHGAP42
Type: protein
Organism: Homo sapiens
Identifier: A6NI28
Protein name: Rho GTPase-activating protein 42

Curated causal relations that act on it:
PTK2 (Focal adhesion kinase 1) up-regulates the activity of ARHGAP42 by phosphorylation at Tyr376 (MDGKEPIyTLPAIIS).
  Evidence (PMID 32331391; Homo sapiens): FAK and Src Mediated Phosphorylation of GRAF3 at Y376 Promotes Allosteric Activation.